PCDHB15: pathway-derived functional interactions
Reactome functional interaction network. Organism: Homo sapiens.

PCDHB15 is acted on by [catalysis, same complex, shared input] CTNNB1.
PCDHB15 is functionally linked, without direction, to [same complex, shared input] ACTA1, ACTA2, ACTB, ACTBL2, ACTC1, ACTG1, ACTG2, CTNNA2.
PCDHB15 is functionally linked, without direction, to [same complex] CTNNA1, CTNNA3, CTNNAL1.
PCDHB15 is functionally linked, without direction, to [shared input] CDH1, CDH10, CDH11, CDH12, CDH13, CDH15, CDH16, CDH17, CDH18, CDH19, CDH20, CDH22, CDH23, CDH24, CDH3, CDH4, CDH5, CDH6, CDH7, CDH8, CDH9, CDHR1, CDHR2, CELSR1, CELSR2, CELSR3, DCHS1, FAT1, FAT2, PCDH1, PCDH10, PCDH11X, PCDH11Y, PCDH12, PCDH15, PCDH20, PCDH7, PCDH8, PCDH9, PCDHA1, PCDHA10, PCDHA11, PCDHA12, PCDHA13, PCDHA2, PCDHA3, PCDHA4, PCDHA5, PCDHA6, PCDHA7, PCDHA8, PCDHA9, PCDHAC1, PCDHAC2, PCDHB1, PCDHB10, PCDHB11, PCDHB12, PCDHB13, PCDHB14, PCDHB16, PCDHB2, PCDHB3, PCDHB4, PCDHB5, PCDHB6, PCDHB7, PCDHB8, PCDHGA1, PCDHGA10, PCDHGA11, PCDHGA12, PCDHGA2, PCDHGA3, PCDHGA5, PCDHGA6, PCDHGA7, PCDHGA8, PCDHGB1, PCDHGB2, PCDHGB4, PCDHGB6, PCDHGB7, PCDHGC3, PCDHGC4, PCDHGC5.